Themis (MGI:MGI:2443552)
Organism: Mus musculus
Type: Gene Ontology causal activity model

Annotated activities:
- Themis has protein binding; input Lat; occurs in thymocyte [PMID 22732588]
- Themis has protein binding; input Lat; occurs in B cell [PMID 22732588]
- Themis has protein binding; input Sos1; occurs in thymocyte [PMID 22732588]
- Themis has protein binding; input Grb2; occurs in B cell [PMID 22732588]
- Themis has protein binding; input Vav1; occurs in B cell [PMID 22732588]
- Themis has protein binding; input Vav1; occurs in thymocyte [PMID 22732588]
- Themis has protein binding; input Sos1; occurs in B cell [PMID 22732588]
- Themis has protein binding; input Grb2; occurs in thymocyte [PMID 22732588]
Other statements:
- Themis (located in cell-cell junction) [PMID 23793062]